MNXR130581: 21-hydroxysteroid dehydrogenase (NAD(+))

Reaction: NADH (MNXM10) + 21-Dehydro-11-deoxycorticosterone (MNXM164168) = 21-hydroxyprogesterone (MNXM730534) + NAD(+) (MNXM8)
Not balanced or not checked.
Compounds:
- NADH (MNXM10; chebi:57945), C21H27N7O14P2, charge -2, SMILES NC(=O)C1=CN([C@@H]2O[C@H](COP(=O)([O-])OP(=O)([O-])OC[C@H]3O[C@@H](N4C=NC5=C4N=CN=C5N)[C@H](O)[C@@H]3O)[C@@H](O)[C@H]2O)C=CC1
- 21-Dehydro-11-deoxycorticosterone (MNXM164168; sabiorkM:26668)
- 21-hydroxyprogesterone (MNXM730534; chebi:16973), C21H30O3, charge 0, SMILES C[C@]12CC[C@H]3[C@@H](CCC4=CC(=O)CC[C@@]43C)[C@@H]1CC[C@@H]2C(=O)CO
- NAD(+) (MNXM8; chebi:57540), C21H26N7O14P2, charge -1, SMILES NC(=O)C1=CC=C[N+]([C@@H]2O[C@H](COP(=O)([O-])OP(=O)([O-])OC[C@H]3O[C@@H](N4C=NC5=C4N=CN=C5N)[C@H](O)[C@@H]3O)[C@@H](O)[C@H]2O)=C1
EC numbers: 1.1.1.150 (21-hydroxysteroid dehydrogenase (NAD(+)))

The same reaction in each source database:
- SABIO-RK 11540: NADH + H+ + 21-Dehydro-11-deoxycorticosterone = NAD+ + 11-Deoxycorticosterone
